Canto-Encalada2022-FBA of simultaneous degradation of ammonia and pollutants (BioModels BIOMD0000001061): Lysine degradation
Organism: Nitrosomonas europaea
1 reaction and 2 genes.
The model assigns no subsystems; reactions are grouped by the KEGG pathway of their KEGG reaction, so a group may be only a fragment of its pathway.

- 2 Acetyl-CoA ⇌ Coenzyme A + Acetoacetyl-CoA in the cytosol. Acetyl-CoA C-acetyltransferase (EC 2.3.1.9), encoded by ALW85_RS11820 or ALW85_RS07980.